Organism: Gluconobacter oxydans (strain 621H) (Gluconobacter suboxydans)

Member: Acyl carrier protein, gene acpP (GOX2041), UniProt Q5FPB9
  Location: Cytoplasm
  Function: Carrier of the growing fatty acid chain in fatty acid biosynthesis.
  Evidence for the pathway: by sequence model

Pathway: fatty acid biosynthesis (lipid metabolism) in Gluconobacter oxydans (strain 621H) (Gluconobacter suboxydans).
